Equation: uridine(2843) in 25S rRNA + S-adenosyl-L-methionine = N(3)-methyluridine(2843) in 25S rRNA + S-adenosyl-L-homocysteine + H(+)
Left side:
- uridine(2843) in 25S rRNA: GENERIC:10393; reactive part UMP residue (CHEBI:65315, position 2843)
- S-adenosyl-L-methionine [S-adenosyl-L-methionine zwitterion]: CHEBI:59789; formula C15H23N6O5S, charge 1; SMILES C[S+](CC[C@H]([NH3+])C(=O)[O-])C[C@H]1O[C@@H](n2cnc3c(N)ncnc32)[C@H](O)[C@@H]1O
Right side:
- N(3)-methyluridine(2843) in 25S rRNA: GENERIC:10394; reactive part N(3)-methyluridine 5'-phosphate residue (CHEBI:74502, position 2843)
- S-adenosyl-L-homocysteine [S-adenosyl-L-homocysteine zwitterion]: CHEBI:57856; formula C14H20N6O5S, charge 0; SMILES Nc1ncnc2c1ncn2[C@@H]1O[C@H](CSCC[C@H]([NH3+])C(=O)[O-])[C@@H](O)[C@H]1O
- H(+) [hydron]: CHEBI:15378; formula H, charge 1; SMILES [H+]
Reaction SMILES (left to right): *O[C@H]1[C@@H](O)[C@H](N2C=CC(=O)NC2=O)O[C@@H]1COP(*)(=O)[O-].C[S+](CC[C@H]([NH3+])C(=O)[O-])C[C@H]1O[C@@H](N2C=NC3=C2N=CN=C3N)[C@H](O)[C@@H]1O>>*O[C@H]1[C@@H](O)[C@H](N2C=CC(=O)N(C)C2=O)O[C@@H]1COP(*)(=O)[O-].NC1=NC=NC2=C1N=CN2[C@@H]1O[C@H](CSCC[C@H]([NH3+])C(=O)[O-])[C@@H](O)[C@H]1O.[H+]
Status: approved, chemically balanced.

Enzymes curated in Swiss-Prot (1 proteins, 1 organisms):
- Saccharomyces cerevisiae (strain ATCC 204508 / S288c) (Baker's yeast): BMT6 (Q12291; experimental; PMID:24335083)

Literature: PMID:24335083

Enzyme classification: EC 2.1.1.312, 25S rRNA (uracil(2843)-N(3))-methyltransferase
Cross-references: MetaCyc RXN-15845
Rhea entry RHEA:43184.
